SLC1A7
Organism: Homo sapiens
Identifier: O00341
Protein name: Excitatory amino acid transporter 5

Regulation collected from pathway and interaction resources:
FOXP3 (Forkhead box protein P3) regulates transcription of SLC1A7 [HTRIdb; PMID 20554955]

Intercellular roles and location: cell surface, cell surface ligand, receptor, transmembrane, transporter